Pathway figure: Serum homocysteine, arsenic methylation, and arsenic-induced skin lesion incidence in Bangladesh: a one-carbon metabolism candidate gene study
Paper: Serum homocysteine, arsenic methylation, and arsenic-induced skin lesion incidence in Bangladesh: a one-carbon metabolism candidate gene study. Megan M. Niedzwiecki, et al. Environ Int. ;113:133-142. PMC5873983, F1
Automatic matches of the figure's words to Homo sapiens gene names (unchecked): TCN2, FOLR1, SLC19A1, SLC46A1, TYMS, MTR, MTRR, AS3MT, MTHFD1, MTHFR, ASL, BHMT

Caption: Folate enters the cell through receptor-mediated (folate receptor alpha [FRα], gene FOLR1; beta [FRβ], gene FOLR2; or gamma [FRγ]) or carrier-mediated (solute carrier family 19, member 1 [SLC19A1]) transport mechanisms. Folic acid is reduced to dihydrofolate (DHF) and tetrahydrofolate (THF). Serine hydroxymethyltransferase (SHMT) catalyzes the conversion of serine and THF to 5:10 methylene-THF, which can be used for nucleotide synthesis via methylenetetrahydrofolate dehydrogenase 1 (MTHFD) or thymidylate synthetase (TYMS). Alternatively, 5:10 methylene-THF can be converted to 5-methyl THF (5mTHF) by methylene tetrahydrofolate reductase (MTHFR). The methyl group from 5mTHF is transferred to Hcys via methionine synthetase (MTR), a cobalamin-dependent enzyme, which generates methionine (Met) and THF. Betaine can also serve as the methyl donor for the remethylation of Hcys to Met in a reaction catalyzed by betaine-homocysteine S-methyltransferase (BHMT). Met is activated to form S-adenosylmethionine (SAM), the methyl donor for the methylation of InAs and MMA, yielding MMA and DMA, respectively, and S-adenosylhomocysteine (SAH). SAH is hydrolyzed to regenerate Hcys, which can be remethylated to Met or directed toward the transsulfuration pathway by cystathionine-β-synthase (CBS). Excess intracellular Hcys can be exported extracellularly. Genes with SNPs examined in the current study are displayed in orange.
